Tmem125: innate immunity interactions
Curated in InnateDB. Organism: Mus musculus.

Zfp322a interacts with Tmem125 (physical association; Tmem125 dna). chromatin immunoprecipitation array, embryonic stem cell line, PMID 24550733